dipin
Mus musculus, Comparative Toxicogenomics Database, MeSH C007526

Interactions in context:
- CCNG1 protein affects the susceptibility to dipin (PMID 12668979)
